Equation: an aryl sulfate + H2O = a phenol + sulfate + H(+)
Left side:
- an aryl sulfate [phenyl sulfate oxoanion]: CHEBI:140317; formula C6O4SR5, charge -1; SMILES *c1c(*)c(*)c(OS(=O)(=O)[O-])c(*)c1*
- H2O [water]: CHEBI:15377; formula H2O, charge 0; SMILES O
Right side:
- a phenol [phenols]: CHEBI:33853; formula C6HOR5, charge 0; SMILES *c1c(*)c(*)c(O)c(*)c1*
- sulfate: CHEBI:16189; formula O4S, charge -2; SMILES O=S(=O)([O-])[O-]
- H(+) [hydron]: CHEBI:15378; formula H, charge 1; SMILES [H+]
Reaction SMILES (left to right): *C1=C(*)C(*)=C(OS(=O)(=O)[O-])C(*)=C1*.[H]O[H]>>*C1=C(*)C(*)=C(O)C(*)=C1*.O=S(=O)([O-])[O-].[H+]
Status: approved, chemically balanced.

Enzymes curated in Swiss-Prot (30 proteins, 19 organisms):
- Homo sapiens (Human): ARSL (P51690; experimental; PMID:7720070, PMID:9497243); ARSF (P54793; experimental; PMID:9192838); ARSK (Q6UWY0; experimental; PMID:23986440); SULF2 (Q8IWU5; experimental; PMID:12368295, PMID:30788513, PMID:35294879); SULF1 (Q8IWU6; experimental; PMID:12368295); ARSG (Q96EG1; experimental; PMID:18283100, PMID:29300381)
- Mus musculus (Mouse): Arsg (Q3TYD4; experimental; PMID:25135642); Sulf2 (Q8CFG0; by similarity); Sulf1 (Q8K007; by similarity); Arsk (Q9D2L1; by similarity)
- Pseudomonas aeruginosa (strain ATCC 15692 / DSM 22644 / CIP 104116 / JCM 14847 / LMG 12228 / 1C / PRS 101 / PAO1): atsA (P51691; experimental; PMID:7744061, PMID:9748219)
- Bos taurus (Bovine): ARSK (Q148F3; by similarity)
- Canis lupus familiaris (Dog) (Canis familiaris): ARSK (Q32KH0; by similarity); ARSG (Q32KH9; by similarity)
- Chlamydomonas reinhardtii (Chlamydomonas smithii): AS (P14217)
- Clostridium perfringens (strain 13 / Type A): CPE0231 (Q8XNV1)
- Clostridium perfringens (strain ATCC 13124 / DSM 756 / JCM 1290 / NCIMB 6125 / NCTC 8237 / Type A): CPF_0221 (Q0TUK6)
- Danio rerio (Zebrafish) (Brachydanio rerio): arsk (Q08CJ7; by similarity)
- Gallus gallus (Chicken): ARSK (Q5ZK90; by similarity)
- Hemicentrotus pulcherrimus (Sea urchin) (Strongylocentrotus pulcherrimus): (P14000)
- Klebsiella aerogenes (Enterobacter aerogenes): atsA (P20713)
- Klebsiella pneumoniae: atsA (Q9X759)
- Macaca fascicularis (Crab-eating macaque) (Cynomolgus monkey): ARSL (Q60HH5; by similarity)
- Pseudoalteromonas carrageenovora (Alteromonas carrageenovora): atsA (P28607)
- Rattus norvegicus (Rat): Arsk (Q32KJ2; by similarity); Arsg (Q32KJ9; by similarity); Sulf1 (Q8VI60; by similarity)
- Strongylocentrotus purpuratus (Purple sea urchin): (P50473)
- Volvox carteri (Green alga): (Q10723)
- Xenopus laevis (African clawed frog): arsk (Q0IHJ2; by similarity)

Literature: PMID:11435113, PMID:13363831, PMID:7628016, PMID:13772, PMID:13843260, PMID:9748219, PMID:13744184

Enzyme classification: EC 3.1.6.1, arylsulfatase (type I)
Gene Ontology function: GO:0004065 arylsulfatase activity
Cross-references: EcoCyc ARYLSULFAT-RXN; MetaCyc ARYLSULFAT-RXN; KEGG R01243
Rhea entry RHEA:17261.
